EC 3.4.11.B8: PH0519 (BRENDA)

Protein:
- PH0519 (O58255); Pyrococcus horikoshii, Pyrococcus horikoshii OT-3 [Schoehn 2006]

Substrates and products:
- PhTET1 activity cannot be detected by using chromogenic aminoacyl compounds (7-amino-4-methylcoumarin (AMC) or p-nitroanilide), probably because the X-AMC and X-4-nitroanilide molecules cannot fit into the active site pocket or because these compounds fit but are not hydrolyzed. HPLC analysis of Ala-Ala-p-nitroanilide degradation by the two PhTET1 oligomers shows that the generation of Ala-4-nitroanilide is not linear with time, suggesting product inhibition. PhTET1 can cleave the N-terminal amino acid of larger peptides, even when the 4-nitroanilide moiety is in the C-terminal position, and can also hydrolyze dipeptides like Ala-Ala or Asp-Ala. Therefore, PhTET1 seems to be unable to cleave a peptidic bond when 4-nitroanilide or 7-amino-4-methylcoumarin is in the P1' position, making activity assays difficult. Activity of the dodecamer enzyme form increases with substrate chain length. No hydrolytic activity toward N-acetyl-Leu-4-nitroanilide and N-succinyl-Ala-Ala 4-nitroanilide; Pyrococcus horikoshii, Pyrococcus horikoshii OT-3 [Schoehn 2006]
- Ala-Ala + H2O -> Ala + Ala; Pyrococcus horikoshii, Pyrococcus horikoshii OT-3 [Schoehn 2006]
- Ala-Ala 4-nitroanilide + H2O -> Ala + Ala 4-nitroanilide (the tetracosameric complex shows maximal activity against Ala-Ala-Ala and Ala-Ala 4-nitroanilide); Pyrococcus horikoshii [Schoehn 2006]
- Ala-Ala-Ala + H2O -> Ala + Ala-Ala (the tetracosameric complex shows maximal activity against Ala-Ala-Ala and Ala-Ala 4-nitroanilide); Pyrococcus horikoshii, Pyrococcus horikoshii OT-3 [Schoehn 2006]
- Ala-Ala-Ala + H2O -> Ala + Ala-Ala (the tetracosameric complex shows maximal activity against Ala-Ala-Ala and Ala-Ala-4-nitroanilide); Pyrococcus horikoshii, Pyrococcus horikoshii OT-3 [Schoehn 2006]
- Ala-Ala-Ala 4-nitroanilide + H2O -> Ala + Ala 4-nitroanilide + Ala-Ala 4-nitroanilide (best substraet for the dodecameric form of the enzyme); Pyrococcus horikoshii [Schoehn 2006]
- Ala-Ala-Ala 4-nitroanilide + H2O -> Ala + Ala 4-nitroanilide + Ala-Ala 4-nitroanilide (best substrat for the dodecameric form of the enzyme); Pyrococcus horikoshii [Schoehn 2006]
- Asp-Ala + H2O -> Asp + Ala; Pyrococcus horikoshii, Pyrococcus horikoshii OT-3 [Schoehn 2006]

Metals and ions:
- Co2+ (activates); Pyrococcus horikoshii [Schoehn 2006]

Function:
- metabolism (the enzyme plays a key roles in the regulation of many cellular processes); Pyrococcus horikoshii [Schoehn 2006]

Subunits:
- dodecamer (the enzyme assembles as a 12-subunit tetrahedron and as a 24-subunit octahedral particle. The internal organization of the PhTET1 particles reveals highly self-compartmentalized systems made of networks of access channels extended by vast catalytic chambers. The two edifices display aminopeptidase activity. Compared with the tetrahedron, the octahedron forms a more expanded hollow structure, representing a new type of giant peptidase complex); Pyrococcus horikoshii [Schoehn 2006]
- dodecamer (the quaternary structures of PhTET1 reveal an elaborated self-compartmentalized organization for a peptidase complex. The enzyme assembles as a 12-subunit tetrahedron and as a 24-subunit octahedral particle. Compared with the tetrahedron, the octahedron forms a more expanded hollow structure, representing a new type of giant peptidase complex. PhTET1 assembles into two different quaternary structures because of quasi-equivalent contacts previously identified in viral capsids. The dodecameric complex is in general more active than the 24-subunit edifice); Pyrococcus horikoshii [Schoehn 2006]
- tetracosamer (the enzyme assembles as a 12-subunit tetrahedron and as a 24-subunit octahedral particle. The internal organization of the PhTET1 particles reveals highly self-compartmentalized systems made of networks of access channels extended by vast catalytic chambers. The two edifices display aminopeptidase activity. Compared with the tetrahedron, the octahedron forms a more expanded hollow structure, representing a new type of giant peptidase complex); Pyrococcus horikoshii [Schoehn 2006]
- tetracosamer (the quaternary structures of PhTET1 reveal an elaborated self-compartmentalized organization for a peptidase complex. The enzyme assembles as a 12-subunit tetrahedron and as a 24-subunit octahedral particle. Compared with the tetrahedron, the octahedron forms a more expanded hollow structure, representing a new type of giant peptidase complex. PhTET1 assembles into two different quaternary structures because of quasi-equivalent contacts previously identified in viral capsids. The dodecameric complex is in general more active than the 24-subunit edifice); Pyrococcus horikoshii [Schoehn 2006]

pH optimum:
- 7.5 (assay); Pyrococcus horikoshii [Schoehn 2006]

Temperature optimum:
- 90 °C (assay at); Pyrococcus horikoshii [Schoehn 2006]

Cloning:
- expression in Escherichia coli; Pyrococcus horikoshii [Schoehn 2006]

Names used:
- peptidase TET1; Pyrococcus horikoshii [Schoehn 2006]
- PH0519; Pyrococcus horikoshii [Schoehn 2006]
- PhTET1; Pyrococcus horikoshii [Schoehn 2006]
- TET1; Pyrococcus horikoshii [Schoehn 2006]
- tetrahedral aminopeptidase 1; Pyrococcus horikoshii [Schoehn 2006]

References:
[Schoehn 2006] Schoehn, G.; Vellieux, F.M.; Asuncion Dura, M.; Receveur-Brechot, V.; Fabry, C.M.; Ruigrok, R.W.; Ebel, C.; Roussel, A.; Franzetti, B.; J. Biol. Chem. 281, 36327-36337 (2006) An archaeal peptidase assembles into two different quaternary structures A tetrahedron and a giant octahedron